SCNN1G (Homo sapiens): relations recorded in HumanCyc
These relations were computed from reaction records, so a cited paper may support only one of the underlying steps.

SCNN1G catalyses a step that follows the step catalysed by ATP1A1 [PMID 1309946, 1325650, 2430951, 2477373, 2559024, 2838329 and 51 more]; ATP1A2 [PMID 1309946, 1325650, 2430951, 2477373, 2559024, 2838329 and 51 more]; ATP1A3 [PMID 1309946, 1325650, 2430951, 2477373, 2559024, 2838329 and 51 more]; ATP1A4 [PMID 1309946, 1325650, 2430951, 2477373, 2559024, 2838329 and 51 more]; ATP1B1 [PMID 1309946, 1325650, 2430951, 2477373, 2559024, 2838329 and 51 more]; ATP1B2 [PMID 1309946, 1325650, 2430951, 2477373, 2559024, 2838329 and 51 more]; ATP1B3 [PMID 1309946, 1325650, 2430951, 2477373, 2559024, 2838329 and 51 more]; FXYD2 [PMID 1309946, 1325650, 2430951, 2477373, 2559024, 2838329 and 51 more]; NKAIN1; NKAIN2; NKAIN3; NKAIN4; SLC24A2; SLC24A3; SLC24A4; SLC24A5; SLC8A1; SLC8A2.
SCNN1G catalyses a step that precedes the step catalysed by ATP1A1 [PMID 1309946, 1325650, 2430951, 2477373, 2559024, 2838329 and 51 more]; ATP1A2 [PMID 1309946, 1325650, 2430951, 2477373, 2559024, 2838329 and 51 more]; ATP1A3 [PMID 1309946, 1325650, 2430951, 2477373, 2559024, 2838329 and 51 more]; ATP1A4 [PMID 1309946, 1325650, 2430951, 2477373, 2559024, 2838329 and 51 more]; ATP1B1 [PMID 1309946, 1325650, 2430951, 2477373, 2559024, 2838329 and 51 more]; ATP1B2 [PMID 1309946, 1325650, 2430951, 2477373, 2559024, 2838329 and 51 more]; ATP1B3 [PMID 1309946, 1325650, 2430951, 2477373, 2559024, 2838329 and 51 more]; FXYD2 [PMID 1309946, 1325650, 2430951, 2477373, 2559024, 2838329 and 51 more]; NKAIN1; NKAIN2; NKAIN3; NKAIN4; SLC24A2; SLC24A3; SLC24A4; SLC24A5 [PMID 1309946, 1325650, 7720699, 8626462, 8987816, 9037075 and 41 more]; SLC8A1; SLC8A2.
SCNN1G controls transport of the chemical sodium(1+) [PMID 1309946, 1325650, 7720699, 8626462, 8987816, 9037075 and 38 more].
SCNN1G is in a complex with SCNN1A [PMID 7499195, 12136275, 14681455, 15821171, 16423824, 21775436 and 1 more]; SCNN1B [PMID 7499195, 12136275, 14681455, 15821171, 16423824, 21775436 and 1 more]; SCNN1D [PMID 12136275, 14681455, 15821171, 16423824, 21775436, 24043776].